Regulated entity: guanine
Type: small molecule
Organism: Homo sapiens
Identifier: CHEBI:16235

Curated causal relations that act on it:
HPRT1 (Hypoxanthine-guanine phosphoribosyltransferase) down-regulates the quantity of guanine (small molecule) by chemical modification.
  Evidence (PMID 10338013; Homo sapiens): Hypoxanthine phosphoribosyltransferase @HGPRTase; EC 2.4.2.8; hypoxanthine pyrophosphate phosphoribosyltransferase# is a purine salvage enzyme that catalyzes the reversible transfer of the 5-phosphoribosyl group between a-d-5-phosphoribosyl-1- pyrophosphate ~PRPP! and a purine base ~hypoxanthine or guanine! to form a purine nucleotide @inosine monophosphate ~IMP! or guanosine monophosphate ~GMP!#.

PNP (Purine nucleoside phosphorylase) down-regulates the quantity of guanine (small molecule) by chemical modification.
  Evidence (PMID 35063692; Homo sapiens): Purine nucleoside phosphorylase (PNP) is a key enzyme in the purine salvage pathway. Inosine and guanosine and the respective deoxynucleosides are substrates of this enzyme. Adenosine and deoxyadenosine are mainly deaminated by adenosine deaminase respectively to inosine and deoxyinosine which are in turn catabolized by PNP

TRNA-guanine transglycosylase complex (complex: QTRT1, QTRT2) down-regulates the quantity of guanine (small molecule) by chemical modification.
  Evidence (PMID 20354154; Homo sapiens): We find that human QTRTD1 (hQTRTD1) co-purifies with polyhistidine-tagged human QTRT1 (ht-hQTRT1) via Ni(2+) affinity chromatography. Cross-linking experiments, mass spectrometry, and size exclusion chromatography results are consistent with the two proteins existing as a heterodimer. Taken together, these results indicate that the human TGT is composed of a catalytic subunit, hQTRT1, and hQTRTD1, not USP14. hQTRTD1 has been implicated as the salvage enzyme that generates free queuine from QMP.